A KEGG ortholog group

The ortholog described above: DnaJ homolog subfamily C member 27
KEGG ortholog K19372
Symbol: DNAJC27

Genes in model organisms
- Homo sapiens (human): DNAJC27
- Mus musculus (house mouse): Dnajc27
- Rattus norvegicus (rat): Dnajc27
